General-rRNA-Substrates (cpd29295) in ModelSEED biochemistry

Consumed in:
- S-Adenosyl-L-methionine + General-rRNA-Substrates + rRNAs <=> S-Adenosyl-homocysteine + N6-Methyladenine-containing-rRNAs (rxn28147, EC 2.1.1.48)
- General-rRNA-Substrates <=> Pseudouridine-containing-rRNAs (rxn37812)